Activation of C3 and C5

Organism: Homo sapiens
Source: Reactome R-HSA-174577; GO: complement activation (GO:0006956)

The 3 pathways of complement activation converge on the cleavage of C3 by C3 convertases. C3 convertase cleaves C3 into C3a and C3b - a central step of complement activation. C3a remains in the fluid phase and acts as an anaphylatoxin, whereas C3b can form additional C3 convertases hastening the production of C3b. Besides, C3b binds to C3 convertases to form C5 convertase, which can act as an opsonin, or is degraded into fragments which cannot form an active convertase.
References, PMID: 15199963, 458145

Part of: Complement cascade

Steps, following the curated links (steps without a link are placed after those that make their inputs):

Step 1: Cleavage of C3 by C3 convertases
Equation: Complement factor 3 → C3(672-748) + C3b
Location: extracellular region
Enzyme or catalyst: C3 convertases, serine-type endopeptidase activity (EC 3.4.21.-)
C4b and C2a bind to form the classical pathway C3-convertase (C4bC2a), C3b and the Bb fragment of Factor B form the alternative pathway C3 convertase (C3bBb). The C3(H2O):Bb C3 convertase is sometimes called the initiating convertase, and the C5 convertases also have C3 convertase activity (Rawal & Pangburn 2001).
All three pathways merge at the proteolytic cleavage of component C3 by C3 convertases to form two fragments C3b and C3a. The cleavage of component C3 exposes a reactive thioester bond on C3b, leading to the covalent attachment of C3b to glycoproteins on the target cell surface (Law SK et al. 1979; Tack BF et al. 1980). The opsonization with C3b enables the recruitment of phagocytes (Newman SL et al. 1985; Gadjeva M et al. 1998). In addition, C3b anchors the assembly of C3/C5 convertases leading to an amplification of C3 cleavage and effecting C5 activation (Fearon DT 1979; Takata Y et al 1987; Kinoshita T et al. 1988). Moreover, the activation of C3b exposes binding sites for factors B, H and I, properdin, decay accelerating factor (DAF), membrane cofactor protein (MCP), complement receptor 1 (CR1) and microbial molecules such as vaccinia virus complement-control protein and staphylococcal complement inhibitor (SCIN) from Staphylococcus aureus (Forneris F et al. 2010; Morgan HP et al. 2011; Nilsson SC et al. 2010; Lambris JD et al. 1984; Medof ME et al.1984; Barilla-LaBarca ML et al. 2002; Smith BO et al. 2002; Bernet J et al. 2004; Garcia Bl et al. 2010) . C3b associates with these molecules to mediate the activation, amplification and regulation of the complement response.
Where:
  Complement factor 3 = complex of C3 alpha chain, C3(23-667)
  C3 alpha chain: with S-(L-isoglutamyl)-L-cysteine at 1010
  C3b = complex of C3(749-1663), C3(23-667)
  C3 convertases = any of iC3Bb, Cell surface:C3b:Bb, Cell surface:C3b:Bb:Properdin, Cell surface:C4b:C2a, C4b:C2a:C3b
  iC3Bb = complex of iC3, CFB(260-764)
  iC3 = complex of C3(23-667), dNQ-C3(672-1663)
  dNQ-C3(672-1663): with deamidated L-glutamine at 1013
  Cell surface:C3b:Bb = complex of CFB(260-764), Cell surface, C3b
  Cell surface:C3b:Bb:Properdin = complex of Properdin oligomer, CFB(260-764), Cell surface, C3b
  Cell surface:C4b:C2a = complex of Cell surface:C4b, C2(244-752)
  Cell surface:C4b = complex of C4b, Cell surface
  C4b = any of deamidated-Q1013-C4A-derived C4b, deamidated, estrer-crosslinked-Q1013-C4B-derived C4b
  deamidated-Q1013-C4A-derived C4b = complex of C4A beta, C4A gamma, dNQ-C4A(757-1446)
  dNQ-C4A(757-1446): with deamidated L-glutamine at 1013
  deamidated, estrer-crosslinked-Q1013-C4B-derived C4b = complex of C4B(1454-1744), C4B beta, dNQ, ester crosslinked-C4B(757-1446)
  dNQ, ester crosslinked-C4B(757-1446): with deamidated L-glutamine at 1013, ester crosslinked residues at 1013
  C4b:C2a:C3b = complex of Cell surface:C4b:C2a, Cell surface:C3b
  Cell surface:C3b = complex of Cell surface, C3b
References, PMID: 3183384, 15199963, 293688, 9670979, 38283, 15308738, 3495629, 20044478, 12055245, 9642242, 21205667, 6934510, 2993460, 6696726, 11955431, 20654625, 11367526, 21317894, 6238120
Follows, from another pathway: Formation of Classical C3 convertase (C4b:C2a complex) (in Initial triggering of complement); Properdin stabilizes C3b:Bb bound to cell surfaces (in Alternative complement activation); Formation of alternative pathway C5 convertase (in Alternative complement activation)
Next: step 2
Leads on, in another pathway, to: Factor H binds to C3b (in Regulation of Complement cascade); C3a receptor binds anaphylatoxin C3a (in Purinergic signaling in leishmaniasis infection)

Step 2: Formation of classic pathway C5 convertase
Equation: Cell surface:C4b:C2a + Cell surface:C3b → C4b:C2a:C3b
Location: plasma membrane
C5 convertases are serine proteases that cleave C5 with high efficiency; the C3 convertases can cleave C5 but have a poor affinity for C5, with a Km of 6-9 microM. The high affinity C5 convertases are generated when the low affinity C3/C5 convertases such as C4b:C2a deposit C3b by cleaving native C3. These C3b-containing C3/C5 convertases have Km values of 0.005 microM, well below the normal concentration of C5 in blood (0.37 microM). They have very low Vmax rates, just one C5 cleaved per 1–4 min per enzyme (Rawal & Pangburn 1998).
References, PMID: 9642242, 12878586
Next: step 3
Leads on, in another pathway, to: C3 convertases spontaneously dissociate (in Regulation of Complement cascade)

Step 3: Activation of C5
Equation: C5 → C5(678-751) + C5b
Location: extracellular region
Enzyme or catalyst: C5 convertases [plasma membrane], serine-type endopeptidase activity (EC 3.4.21.-)
Cleavage of C5 by C5 convertases is the last enzymatic step in the complement activation. C5 convertases are formed when C3b molecule is covalently deposited in the immediate vicinity of pre-assembled C3 convertases switching them to C5 convertases C4bC2aC3b and C3bBbC3b (Takata Y et al 1987; Kinoshita T et al. 1988; Rawal N and Pangburn MK 2001, 2003). The additional C3b acts like an anvil for C5; it interacts with C5 and presents C5 in the correct conformation for cleavage by the C2a or Bb enzyme. The proteolytic cleavage of C5 generates the small fragment C5a and the large fragment C5b.
C5b initiates an assembly of terminal complement components (C6-C9) leading to the formation of membrane attack complex (MAC) on the target surface (Aleshin AE et al. 2012; Hadders MA et al. 2012). MAC disrupts the cell membrane causing a subsequent cell death through osmotic lysis.
Anaphylatoxin C5a mediates pro-inflammatory and immunemodulatory signals via its receptors C5aR and C5L2. The anaphylatoxin receptors are found on surfaces of phagocytes as well as other cell types. In inflammation, they induce cytokine production, degranulation and chemotaxis of leukocytes (Monk PN et al. 2007).
Where:
  C5 = complex of C5(678-1676), C5(19-673)
  C5b = complex of C5(752-1676), C5(19-673)
  C5 convertases = any of C4b:C2a:C3b, C3bBb3b
  C3bBb3b = complex of Cell surface:C3b:Bb:Properdin, C3b
References, PMID: 3183384, 22500023, 3495629, 22832194, 11160326, 12878586, 17603557
Follows, from another pathway: Formation of alternative pathway C5 convertase (in Alternative complement activation)
Leads on, in another pathway, to: C5b binds C6 (in Terminal pathway of complement); C5a receptor binds C5a anaphylatoxin (in Regulation of Complement cascade); C5a binds C5a inhibitor (in Regulation of Complement cascade)

Step 4: C5 binds C5 inhibitors
Equation: C5 + C5 inhibitors → C5:C5 inhibitors
Location: extracellular region
Activation of the complement system significantly contributes to the pathogenesis of numerous acute and chronic diseases. Monoclonal antibodies (mAbs) that recognize the human complement protein C5 have been shown to effectively block C5 cleavage, thereby preventing the generation of pro-inflammatory complement components (Thomas et al. 1996, review Horiuchi & Tsukamoto 2016). The mAb eculizumab was the first therapeutic for patients with paroxysmal nocturnal hemoglobinuria (PNH) and atypical hemolytic uremic syndrome (Rother et al. 2007). Ravulizumab, also used to treat PNH, was engineered from eculizumab to have an inherently longer circulating half-life so as to extend dosing intervals (Sheridan et al. 2018). Crovalimab is another long-acting anti-C5 monoclonal antibody developed for the treatment of PNH, offering an alternative to both ravulizumab and eculizumab. Unlike these antibodies, crovalimab binds a distinct epitope located on the β-chain of C5 and remains effective in individuals with C5 polymorphisms. Crovalimab is designed to dissociate from C5 in acidic endosomes in a pH-dependent manner, allowing the antibody to be recycled and sustain complement inhibition. Additionally, crovalimab employs isoelectric point engineering to enhance uptake and clearance of C5 at lower doses (Sampei et al. 2018; Cosson et al. 2025; reviewed by Röth et al. 2024). Tesidolumab is an investigational mAb targeting complement C5, inhibiting terminal complement activation. Zilucoplan is a small macrocyclic peptide that binds to C5 with high affinity and specificity. It is being investigated for the treatment of myasthenia gravis (MG), a rare autoimmune disease (Howard et al. 2020). Pozelimab is a monoclonal antibody designed to block the activity of C5 in patients with CHAPLE disease, a rare genetic disorder caused by CD55 deficiency and characterized by excessive complement activation, angiopathic thrombosis, and protein-losing enteropathy (Latuszek et al. 2020; Lin et al., 2024). Additionally, avacincaptad pegol, a pegylated RNA aptamer, selectively binds complement component C5, preventing its cleavage into C5a and C5b. By inhibiting C5 activation, it may help treat geographic atrophy (GA) secondary to age-related macular degeneration (AMD) (reviewed by Danzig et al. 2024).
Where:
  C5 inhibitors = any of ravulizumab (10168), eculizumab (6884), zilucoplan (10404), Zimura (12857) (RNA), SKY59 (12790), Veopoz (12900), tesidolumab (8711)
  C5:C5 inhibitors = complex of C5, C5 inhibitors
References, PMID: 17989688, 39620653, 32384086, 30592762, 39835421, 39349796, 29259684, 32065623, 29649283, 39073397, 9171898

Step 5: C3 binds C3 inhibitors
Equation: C3 inhibitors + Complement factor 3 → C3:C3 inhibitors
Location: extracellular region
Uncontrolled activation of the complement system significantly contributes to the pathogenesis of various acute and chronic diseases. C3 inhibitors, such as compstatin-based cyclic peptides, bind directly to complement component C3 and prevent its cleavage, thereby blocking the generation of downstream pro-inflammatory effectors. Pegcetacoplan, a member of the compstatin family, is approved for the treatment of conditions such as paroxysmal nocturnal hemoglobinuria (PNH) and geographic atrophy (GA), an advanced form of age-related macular degeneration (AMD). Other compstatin analogs, including AMY-101, have demonstrated therapeutic potential in both preclinical and clinical studies for complement-related diseases (Mastellos DC et al., 2015, 2022; Berger N et al., 2018; Lamers C et al., 2022; Skendros P et al., 2022; Ricklin D, 2024).
Where:
  C3 inhibitors = any of Empaveli (13826), compstatin (9218), AMY101 (11986)
  C3:C3 inhibitors = complex of C3 inhibitors, Complement factor 3
References, PMID: 36127336, 29920096, 35977025, 34147650, 25678219, 39263829

Participating genes (16): 10168, 10404, 11986, 12790, 12857, 12900, 13826, 6884, 8711, 9218, C2, C3, C4A, C4B, C5, CFB